# C5a-C8y:*-*:C2b+N1a+O5a-C8x+N5x+O1a; C6a-C8y:O6a+O6a+*+*-*+*+C6a+C8y:C2b-C8x; N1a-N5x:*-C8y:C5a-C8y
KEGG reaction class RC02960 (atom-type changes at the reaction centre, the different atoms and the matched atoms)

Substrate-product pairs
Maleamate / 2,6-Dihydroxynicotinate

Reactions
2,6-Dihydroxynicotinate + H2O + Oxygen <=> Maleamate + CO2 + Formate (R07983)

Pathways
Nicotinate and nicotinamide metabolism (rn00760)
